13C labeling scheme following an infusion of [1,2 13C2] glucose
Metabolic fate of glucose in rats with traumatic brain injury and pyruvate or glucose treatments: A NMR spectroscopy study. Katsunori Shijo, et al. Neurochem Int. ;102:66-78. PMC5218972, F2

13C labeling scheme following an infusion of [1,2 13C2] glucose. Black circles denote the possible position of 13C labeling on carbon backbones during metabolism. The isotopomers resulting from metabolism through glycolysis, the oxidative branch of the PPP, the first and second turns of the TCA cycle, and pyruvate recycling are shown. Gln, glutamine; Glu, glutamate; ME, malic enzyme; PC, pyruvate carboxylase; PDH, pyruvate dehydrogenase; PEPCK, phosphoenolpyruvate carboxykinase; PK, pyruvate kinase; PPP, pentose phosphate pathway; TCA, tricarboxylic acid cycle.
